Proposed model of resveratrol action during oxidative stress in glaucoma
New Highlights of Resveratrol: A Review of Properties against Ocular Diseases. Dominique Delmas, et al. Int J Mol Sci. 2021 Feb;22(3):1295. PMC7865717, F4

Proposed model of resveratrol action during oxidative stress in glaucoma. Trans-resveratrol (RSV) activates sirtuin-1 (Sirt-1), which leads to the phosphorylation of Akt and inhibits Bax activity. RSV also activates the AMPK pathway, which leads to mitochondrial DNA transcription and replication. RSV is also able to alter Oma-1 and Yeme-1 mRNA expression, leading to the alteration of the L-Opa-1/S-Opa-1 (long-optical autophagy 1/short optical autophagy) ratio. In addition, RSV also lowers ROS levels not only by activating the scavenger pathway, but also by facilitating the translocation of Nrf2 into the nucleus, thereby favoring interaction between Nfr2 and the antioxidant response element (ARE) leading to HO- production.

Candidate Homo sapiens genes, from OCR of the figure and alias matching: RPE, SIRT1, TFAM
